Complex: CEP152-PLK4 complex
Organism: Danio rerio
Complex Portal accession: CPX-1301

A protein complex essential for centriole biogenesis; temporarily part of the procentriole to which it recruits further proteins involved in procentriole formation. Snatches PLK4 away from CEP192-PLK4 complex (CPX-1300). Impairment of centriole duplication eventually leads to impaired spindle formation and mitosis which is linked to tumorigenesis.

Properties: PLK4 interacts with CEP152 through the CPB domain (also called cryptic polo box). Complex forms a loose 60mer around the outside of the growing procentriole, connecting to ring of CEP192 (A0A0R4IEX1) laid down by CEP192-PLK4 complex (CPX-1300).

Gene Ontology: procentriole replication complex (GO:0120099); centriole replication (GO:0007099); procentriole (GO:0120098)

Components:
UniProt EBI-42477921
plk4 (Serine/threonine-protein kinase PLK4, UniProt Q7ZVS3)

Evidence: biological system reconstruction evidence based on inference from background scientific knowledge used in manual assertion (ECO:0005547)